Relations of Homo sapiens LINC00423 in Comparative Toxicogenomics Database, through Pathway Commons

LINC00423 is affected by Aflatoxin B2 alpha [PMID 30157460]; benzo[e]pyrene [PMID 30157460]; bisphenol A [PMID 31601247]; fulvestrant [PMID 31601247]; methapyrilene [PMID 30157460].